Molecular mechanisms of pyroptosis
Natural products reshape osteosarcoma cell fate: promoting cell death. Binghan Yan, et al. Front Pharmacol. 2026 Jun 18;17(NA). PMC13323253, F4

Molecular mechanisms of pyroptosis. Pyroptosis primarily occurs through the classical and non-classical pathways. In the classical (classical inflammasome) pathway, inflammasome sensors (e.g., NLRP3) are activated by danger signals (e.g., PAMPs/DAMPs), recruiting procaspase-1 via the adaptor protein ASC to form the inflammasome complex. Activated caspase-1 cleaves GSDMD to generate pore-forming N-GSDMD, which disrupts the cell membrane, while simultaneously processing pro-IL-1β and pro-IL-18 into mature cytokines (IL-1β and IL-18) to amplify inflammation and drive pyroptosis. The non-classical pathways include (a) the non-classical inflammasome pathway, where LPS directly activates caspase-4/5/11 (human: caspase-4/5; murine: caspase-11) to cleave GSDMD; (b) caspase-mediated pathways, where caspase-3 cleaves GSDME and caspase-8 cleaves GSDMC; (c) granzyme-mediated pathway, where granzyme A and caspase-6/7 target GSDMB, granzyme B cleaves GSDME, and streptococcal protease SpeB directly cleaves GSDMA-all culminating in pyroptosis

Text mining of the figure suggests these Homo sapiens genes: NLRP6, NLRP9, AIM2, NLRP3, NLRP1, GSDMD, GSDMC, GSDME, GSDMB, GSDMA, IL18, IL1B
